Curated chemical-gene interactions, Comparative Toxicogenomics Database
Organism: Homo sapiens

The compound results in increased activity of protein alternative form:
- PPARG (PMID 23563205)

Compound: CAY10415 (MeSH C580959)
